Reaction: H2O + N-Acetyl-D-galactosaminyl-(N-acetylneuraminyl)-D-galactosyl-D- glucosylceramide <-> N-Acetylneuraminate + GA2 (SABIO-RK)
KEGG Reaction: R04634
MetaNetX Reaction: MNXR148858
Rhea Reaction: 48071 48069 48068 48070

Also curated for: Homo sapiens EC 3.2.1.18 exo-alpha-sialidase (PMID 11298736); Rattus norvegicus EC 3.2.1.18 exo-alpha-sialidase (PMID 4711815).